Reaction: UDP (MNXM1102128) + a beta-D-galactosyl-(1<->1')-N-acylsphing-4-enine (MNXM1364157) = UDP-alpha-D-galactose (MNXM1104754) + an N-acylsphing-4-enine (MNXM1364138)
Not balanced or not checked.
Compounds:
- UDP (MNXM1102128; chebi:58223), C9H11N2O12P2, charge -3, SMILES O=C1C=CN([C@@H]2O[C@H](COP(=O)([O-])OP(=O)([O-])[O-])[C@@H](O)[C@H]2O)C(=O)N1
- a beta-D-galactosyl-(1<->1')-N-acylsphing-4-enine (MNXM1364157; chebi:18390), C25H46NO8*, charge 0, SMILES [*]C(=O)N[C@@H](CO[C@@H]1O[C@H](CO)[C@H](O)[C@H](O)[C@H]1O)[C@H](O)/C=C/CCCCCCCCCCCCC
- UDP-alpha-D-galactose (MNXM1104754; chebi:66914), C15H22N2O17P2, charge -2, SMILES O=C1C=CN([C@@H]2O[C@H](COP(=O)([O-])OP(=O)([O-])O[C@H]3O[C@H](CO)[C@H](O)[C@H](O)[C@H]3O)[C@@H](O)[C@H]2O)C(=O)N1
- an N-acylsphing-4-enine (MNXM1364138; chebi:52639), C19H36NO3*, charge 0, SMILES [*]C(=O)N[C@@H](CO)[C@H](O)/C=C/CCCCCCCCCCCCC

The same reaction in each source database:
- Rhea: an N-acylsphing-4-enine + UDP-alpha-D-galactose = a beta-D-galactosyl-(1<->1')-N-acylsphing-4-enine + UDP + H(+)

Names: N-acylsphingosine galactosyltransferase
EC numbers: 2.4.1.47 (N-acylsphingosine galactosyltransferase)
Source identifiers: Rhea 13093
MetaNetX MNXR165581
